MNXR113123: (S)-2,3-epoxysqualene mutase (cyclizing, isomultiflorenol-forming)

Reaction: (S)-2,3-epoxysqualene = isomultiflorenol
Mass and charge balanced.
EC numbers: 5.4.99.36 (isomultiflorenol synthase)

The same reaction in each source database:
- KEGG R09711 ((S)-2,3-epoxysqualene mutase (cyclizing, isomultiflorenol-forming)): (S)-2,3-Epoxysqualene <=> Isomultiflorenol
- MetaCyc RXN-12103: (3S)-2,3-epoxy-2,3-dihydrosqualene => isomultiflorenol
- Rhea 30451: (S)-2,3-epoxysqualene = isomultiflorenol
- ModelSEED rxn16557 ((S)-2,3-epoxysqualene mutase (cyclizing, isomultiflorenol-forming); (3S)-2,3-epoxy-2,3-dihydrosqualenee mutase (cyclizing, isomultiflorenol-forming); LcIMS1; R09711; isomultiflorenol synthase): Squalene 2,3-oxide = Isomultiflorenol
